conserved hypothetical protein (PA3797); also called yafV

Organism: Pseudomonas aeruginosa PAO1
Location: Cytoplasmic
General function: nitrogen compound metabolic process
Specific function: hydrolase activity, acting on carbon-nitrogen (but not peptide) bonds